MNXR196905: reaction in the MetaNetX namespace

Reaction: (E,E)-epoxyfarnesyl-5,7-dihydroxy-4,6-dimethylphthalide (MNXM1368232) + Acceptor (MNXM8975) + H2O (WATER) = (E,E)-farnesyl-5,7-dihydroxy-4,6-dimethylphthalide (MNXM148238) + a reduced two electron carrier (MNXM36) + O2 (MNXM735438)
Not balanced or not checked.
Compounds:
- (E,E)-epoxyfarnesyl-5,7-dihydroxy-4,6-dimethylphthalide (MNXM1368232; chebi:232431), C25H33O5, charge -1, SMILES CC1=C([O-])C2=C(COC2=O)[C@@](C)(C/C=C(\C)CC/C=C(\C)CC[C@@H]2OC2(C)C)C1=O
- Acceptor (MNXM8975; keggC:C00028)
- H2O (WATER; mnx:WATER), H2O, charge 0, SMILES [H]O[H]
- (E,E)-farnesyl-5,7-dihydroxy-4,6-dimethylphthalide (MNXM148238; chebi:232430), C25H33O4, charge -1, SMILES CC(C)=CCC/C(C)=C/CC/C(C)=C/C[C@@]1(C)C(=O)C(C)=C([O-])C2=C1COC2=O
- a reduced two electron carrier (MNXM36; metacycM:Donor-H2), H4*, charge 0, SMILES [H][*]([H])([H])[H]
- O2 (MNXM735438; chebi:15379), O2, charge 0, SMILES O=O
EC numbers: 1.14.13

The same reaction in each source database:
- MetaCyc RXN-16080: farnesyl-5,7-dihydroxy-4,6-dimethylphthalide + dioxygen + a reduced two electron carrier => epoxyfarnesyl-5,7-dihydroxy-4,6-dimethylphthalide + H2O + an oxidized electron carrier
